Subunit: GLE1
Organism: Homo sapiens

Complexes listed under this subunit:
1. NUP42 x2, GLE1 x2 [PDB; PDB:6b4f]
2. NUP42 x2, GLE1 x2, DDX19B x2 [PDB; PDB:6b4j, PDB:6b4i]
3. Nup82 nuclear pore subcomplex: GLE1, NUP58 [Compleat; PMID 9736720]
4. GLE1-NUPL2-NUP155 complex: NUP42, NUP155, GLE1 [CORUM, Compleat; PMID 16000379]